A compound

[Properties]
  Formula: C21H20O9
  Exact mass: 416.1107
  Mol weight: 416.38

[Reactions]
  this compound <=> Daidzein + 1,5-Anhydro-D-erythro-hex-1-en-3-ulose (R13053)

[Pathways]
  Degradation of flavonoids (map00946)

[Classification]
  Lipids > PK  Polyketides > PK12 Flavonoids > PK1205 Isoflavonoids
  Phytochemical compounds > Flavonoids > Isoflavonoids > Isoflavones
  Glycosides > C-glycosides
  Dietary phytochemicals [br08012.html] > Flavonoids

Name of this compound: Puerarin
KEGG compound C10524

[Cross-references]
  CAS: 3681-99-0
  PubChem: 12707
  ChEBI: 8633
  LIPIDMAPS: LMPK12050005
  KNApSAcK: C00006094
  J-GLOBAL: J16.365A
